NDUFA12
Organism: Homo sapiens
Identifier: Q9UI09
Protein name: NADH dehydrogenase [ubiquinone] 1 alpha subcomplex subunit 12

Regulation collected from pathway and interaction resources:
1. CCNB1+CDK1 complex activates NDUFA12 [SIGNOR; PMID 24746669]
2. CDK1 (Cyclin-dependent kinase 1) activates NDUFA12 [PhosphoSite, SIGNOR; PMID 24746669]
3. AR (Androgen receptor) regulates transcription of NDUFA12 [HTRIdb; PMID 20610535]
4. Phosphorylation at Thr120 by CDK1 [PhosphoSite, SIGNOR; PMID 24746669]; CCNB1 [SIGNOR; PMID 24746669]
5. Phosphorylation at Thr142 by CDK1 [PhosphoSite]

Intercellular roles and location: intracellular